LI_NFYA5_UP
Arabidopsis thaliana, PlantGSEA

Higher expression with expression changes (pfp<0.05) in NFYA5 overexpression plants expression with expression changes (pfp<0.05) in NFYA5 overexpression (Table S1 PubmedID:18682547)

Nuclear factor Y (NF-Y) is a ubiquitous transcription factor composed of three distinct subunits (NF-YA, NF-YB, and NF-YC).We found that the Arabidopsis thaliana NFYA5 transcript is strongly induced by drought stress in an abscisic acid (ABA)-dependent manner. Promoter:b-glucuronidase analyses showed that NFYA5 was highly expressed in vascular tissues and guard cells and that part of the induction by drought was transcriptional. NFYA5 contains a target site for miR169, which targets mRNAs for cleavage or translational repression. We found that iR169 was downregulated by drought stress through an ABA-dependent pathway. Analysis of the xpression of miR169 precursors showed that miR169a and miR169c were substantially downregulated by drought stress. Coexpression of miR169 and NFYA5 suggested that miR169a was more efficient than miR169c at repressing the NFYA5 mRNA level. nfya5 knockout plants and plants overexpressing miR169a showed enhanced leaf water loss and were more sensitive to drought stress than wild-type plants. By contrast, transgenic Arabidopsis plants overexpressing NFYA5 displayed reduced leaf water loss and were more resistant to drought stress than the wild type. Microarray analysis indicated that NFYA5 is crucial for the expression of a number of drought stress¨Cresponsive genes. Thus, NFYA5 is important for drought resistance, and its induction by drought stress occurs at both the transcriptional and posttranscriptional levels.

Authors: Liming Lai and Xijin Ge
Collection: Literature

Genes (24):
AT1G26380, AT2G37870, AT2G41480, AT3G53400, AT5G38900, BAM5, CHI, COR15A, COR15B, CORI3, CYP71A12, GSTU20, GSTU22, GSTU24, GSTU25, LSU1, LTP3, LTP4, MAF5, NF-YA5, petG, rpl20, RR16, ycf1
